MNXR172129: 1,4-beta-mannosyl-N-acetylglucosamine phosphorylase

Reaction: alpha-D-mannose 1-phosphate + aldehydo-D-glucose = beta-D-glucosyl-(1->4)-beta-D-mannose + phosphate
Mass and charge balanced.
EC numbers: 2.4.1.320 (1,4-beta-mannosyl-N-acetylglucosamine phosphorylase)

The same reaction in each source database:
- SABIO-RK 14234: Glucose + alpha-D-Mannose 1-phosphate = Phosphate + D-Glucosyl-D-mannose
